Dietary Sucrose (part 2 of 10)
Mus musculus, Comparative Toxicogenomics Database, MeSH D019422

- [lard co-treated with Cholesterol, Dietary co-treated with Dietary Sucrose co-treated with Fructose co-treated with Glucose] results in increased expression of C3 mRNA (PMID 37567420)
- [lard co-treated with Cholesterol, Dietary co-treated with Dietary Sucrose co-treated with Fructose co-treated with Glucose co-treated with Glyphosate] results in increased expression of C4B mRNA (PMID 37567420)
- [lard co-treated with Cholesterol, Dietary co-treated with Dietary Sucrose co-treated with Fructose co-treated with Glucose] results in increased expression of C5AR1 mRNA (PMID 37567420)
- [Dietary Fats co-treated with Dietary Sucrose] results in increased expression of CA2 protein (PMID 39910959)
- [Dietary Fats co-treated with Dietary Sucrose] results in increased expression of CA3 protein (PMID 39910959)
- [lard co-treated with Cholesterol, Dietary co-treated with Dietary Sucrose co-treated with Fructose co-treated with Glucose co-treated with Glyphosate] results in decreased expression of CABP4 mRNA (PMID 37567420)
- [lard co-treated with Cholesterol, Dietary co-treated with Dietary Sucrose co-treated with Fructose co-treated with Glucose co-treated with 2,4-Dichlorophenoxyacetic Acid] results in increased expression of CACNA1S mRNA (PMID 37567420)
- [Dietary Fats co-treated with Dietary Sucrose co-treated with 9,10-Dimethyl-1,2-benzanthracene] results in decreased expression of CALB1 protein (PMID 39910959)
- [lard co-treated with Cholesterol, Dietary co-treated with Dietary Sucrose co-treated with Fructose co-treated with Glucose] results in increased expression of CALCA mRNA (PMID 37567420)
- [Dietary Fats co-treated with Dietary Sucrose] results in decreased expression of CALU protein (PMID 39910959)
- [Dietary Fats co-treated with Dietary Sucrose] results in increased expression of CAPG protein (PMID 39910959)
- [lard co-treated with Cholesterol, Dietary co-treated with Dietary Sucrose co-treated with Fructose co-treated with Glucose co-treated with Herbicides] results in decreased expression of CAR15 mRNA (PMID 37567420)
- [lard co-treated with Cholesterol, Dietary co-treated with Dietary Sucrose co-treated with Fructose co-treated with Glucose co-treated with Herbicides] results in increased expression of CAR3 mRNA (PMID 37567420)
- [Dietary Fats co-treated with Cholesterol, Dietary co-treated with Dietary Sucrose co-treated with Fructose co-treated with Ethanol] results in decreased expression of CAT protein (PMID 37271273)
- [Dietary Fats co-treated with Cholesterol, Dietary co-treated with Dietary Sucrose co-treated with Fructose] results in decreased expression of CAT protein (PMID 37271273)
- [Dietary Fats co-treated with Dietary Sucrose] results in decreased expression of CAT mRNA (PMID 21462320)
- [Dietary Fats co-treated with Dietary Sucrose] results in increased expression of CAT protein (PMID 39910959)
- Quercetin inhibits the reaction [[Dietary Fats co-treated with Dietary Sucrose] results in decreased expression of CAT mRNA] (PMID 21462320)
- [lard co-treated with Cholesterol, Dietary co-treated with Dietary Sucrose co-treated with Fructose co-treated with Glucose] results in decreased expression of CCDC169 mRNA (PMID 37567420)
- [lard co-treated with Cholesterol, Dietary co-treated with Dietary Sucrose co-treated with Fructose co-treated with Glucose co-treated with Glyphosate] results in decreased expression of CCDC190 mRNA (PMID 37567420)
- [Dietary Fats co-treated with Dietary Sucrose] results in increased expression of CCL2 mRNA (PMID 30722647)
- [Dietary Sucrose co-treated with Dietary Fats co-treated with bisphenol A co-treated with Diethylhexyl Phthalate co-treated with Tetrachlorodibenzodioxin co-treated with 2,4,5,2',4',5'-hexachlorobiphenyl] results in increased expression of CCL2 mRNA (PMID 30722647)
- [lard co-treated with Cholesterol, Dietary co-treated with Dietary Sucrose co-treated with Fructose co-treated with Glucose co-treated with Glyphosate] results in increased expression of CCL2 mRNA (PMID 37567420)
- [lard co-treated with Cholesterol, Dietary co-treated with Dietary Sucrose co-treated with Fructose co-treated with Glucose] results in increased expression of CCL2 mRNA (PMID 37567420)
- [lard co-treated with Cholesterol, Dietary co-treated with Dietary Sucrose co-treated with Fructose co-treated with Glucose] results in decreased expression of CCL28 mRNA (PMID 37567420)
- [lard co-treated with Cholesterol, Dietary co-treated with Dietary Sucrose co-treated with Fructose co-treated with Glucose] results in increased expression of CCL7 mRNA (PMID 37567420)
- [lard co-treated with Cholesterol, Dietary co-treated with Dietary Sucrose co-treated with Fructose co-treated with Glucose] results in increased expression of CCL9 mRNA (PMID 37567420)
- [Dietary Fats co-treated with Dietary Sucrose] results in increased expression of CCN2 mRNA (PMID 31273855)
- N-(oxo-5,6-dihydrophenanthridin-2-yl)-N,N-dimethylacetamide hydrochloride inhibits the reaction [[Dietary Fats co-treated with Dietary Sucrose] results in increased expression of CCN2 mRNA] (PMID 31273855)
- puerarin inhibits the reaction [[Dietary Fats co-treated with Dietary Sucrose] results in increased expression of CCN2 mRNA] (PMID 31273855)
- [lard co-treated with Cholesterol, Dietary co-treated with Dietary Sucrose co-treated with Fructose co-treated with Glucose co-treated with Glyphosate] results in increased expression of CCNB1 mRNA (PMID 37567420)
- [lard co-treated with Cholesterol, Dietary co-treated with Dietary Sucrose co-treated with Fructose co-treated with Glucose co-treated with Herbicides] results in decreased expression of CCR6 mRNA (PMID 37567420)
- [lard co-treated with Cholesterol, Dietary co-treated with Dietary Sucrose co-treated with Fructose co-treated with Glucose co-treated with Glyphosate] results in increased expression of CCR7 mRNA (PMID 37567420)
- [Dietary Fats co-treated with Dietary Sucrose co-treated with 9,10-Dimethyl-1,2-benzanthracene] results in decreased expression of CCT2 protein (PMID 39910959)
- [Dietary Fats co-treated with Dietary Sucrose] results in decreased expression of CCT2 protein (PMID 39910959)
- [lard co-treated with Cholesterol, Dietary co-treated with Dietary Sucrose co-treated with Fructose co-treated with Glucose co-treated with Glyphosate] results in increased expression of CD163 mRNA (PMID 37567420)
- [lard co-treated with Cholesterol, Dietary co-treated with Dietary Sucrose co-treated with Fructose co-treated with Glucose co-treated with Glyphosate] results in decreased expression of CD19 mRNA (PMID 37567420)
- [lard co-treated with Cholesterol, Dietary co-treated with Dietary Sucrose co-treated with Fructose co-treated with Glucose] results in increased expression of CD19 mRNA (PMID 37567420)
- [lard co-treated with Cholesterol, Dietary co-treated with Dietary Sucrose co-treated with Fructose co-treated with Glucose co-treated with 2,4-Dichlorophenoxyacetic Acid] results in increased expression of CD209F mRNA (PMID 37567420)
- [lard co-treated with Cholesterol, Dietary co-treated with Dietary Sucrose co-treated with Fructose co-treated with Glucose] results in decreased expression of CD226 mRNA (PMID 37567420)
- [lard co-treated with Cholesterol, Dietary co-treated with Dietary Sucrose co-treated with Fructose co-treated with Glucose] results in decreased expression of CD247 mRNA (PMID 37567420)
- [lard co-treated with Cholesterol, Dietary co-treated with Dietary Sucrose co-treated with Fructose co-treated with Glucose co-treated with Glyphosate] results in increased expression of CD300A mRNA (PMID 37567420)
- [lard co-treated with Cholesterol, Dietary co-treated with Dietary Sucrose co-treated with Fructose co-treated with Glucose] results in increased expression of CD300LB mRNA (PMID 37567420)
- [Dietary Fats co-treated with Dietary Sucrose] results in increased expression of CD36 mRNA (PMID 21462320, 28433925, 30722647)
- [Dietary Sucrose co-treated with Dietary Fats co-treated with bisphenol A co-treated with Diethylhexyl Phthalate co-treated with Tetrachlorodibenzodioxin co-treated with 2,4,5,2',4',5'-hexachlorobiphenyl] results in increased expression of CD36 mRNA (PMID 30722647)
- [Dietary Sucrose co-treated with Dietary Fats] results in increased expression of CD36 mRNA (PMID 39084266)
- Quercetin inhibits the reaction [[Dietary Fats co-treated with Dietary Sucrose] results in increased expression of CD36 mRNA] (PMID 21462320)
- [lard co-treated with Cholesterol, Dietary co-treated with Dietary Sucrose co-treated with Fructose co-treated with Glucose] results in decreased expression of CD3E mRNA (PMID 37567420)
- [lard co-treated with Cholesterol, Dietary co-treated with Dietary Sucrose co-treated with Fructose co-treated with Glucose co-treated with 2,4-Dichlorophenoxyacetic Acid] results in increased expression of CD40LG mRNA (PMID 37567420)
- [Dietary Sucrose co-treated with Dietary Fats] results in increased expression of CD44 mRNA (PMID 39084266)
- [lard co-treated with Cholesterol, Dietary co-treated with Dietary Sucrose co-treated with Fructose co-treated with Glucose] results in increased expression of CD44 mRNA (PMID 37567420)
- [lard co-treated with Cholesterol, Dietary co-treated with Dietary Sucrose co-treated with Fructose co-treated with Glucose co-treated with Glyphosate] results in increased expression of CD48 mRNA (PMID 37567420)
- [lard co-treated with Cholesterol, Dietary co-treated with Dietary Sucrose co-treated with Fructose co-treated with Glucose co-treated with 2,4-Dichlorophenoxyacetic Acid] results in increased expression of CD5 mRNA (PMID 37567420)
- [lard co-treated with Cholesterol, Dietary co-treated with Dietary Sucrose co-treated with Fructose co-treated with Glucose co-treated with Glyphosate] results in increased expression of CD52 mRNA (PMID 37567420)
- [lard co-treated with Cholesterol, Dietary co-treated with Dietary Sucrose co-treated with Fructose co-treated with Glucose co-treated with Glyphosate] results in increased expression of CD6 mRNA (PMID 37567420)
- [lard co-treated with Cholesterol, Dietary co-treated with Dietary Sucrose co-treated with Fructose co-treated with Glucose co-treated with Glyphosate] results in increased expression of CD74 mRNA (PMID 37567420)
- [lard co-treated with Cholesterol, Dietary co-treated with Dietary Sucrose co-treated with Fructose co-treated with Glucose] results in decreased expression of CD8B1 mRNA (PMID 37567420)
- [lard co-treated with Cholesterol, Dietary co-treated with Dietary Sucrose co-treated with Fructose co-treated with Glucose] results in decreased expression of CD96 mRNA (PMID 37567420)
- [lard co-treated with Cholesterol, Dietary co-treated with Dietary Sucrose co-treated with Fructose co-treated with Glucose co-treated with Glyphosate] results in increased expression of CDK1 mRNA (PMID 37567420)
- [lard co-treated with Cholesterol, Dietary co-treated with Dietary Sucrose co-treated with Fructose co-treated with Glucose co-treated with Herbicides] results in decreased expression of CDK1 mRNA (PMID 37567420)
- [Dietary Fats co-treated with Dietary Sucrose] results in decreased expression of CDKN1B protein (PMID 39910959)
- [lard co-treated with Cholesterol, Dietary co-treated with Dietary Sucrose co-treated with Fructose co-treated with Glucose co-treated with Herbicides] results in decreased expression of CEACAM19 mRNA (PMID 37567420)
- [lard co-treated with Cholesterol, Dietary co-treated with Dietary Sucrose co-treated with Fructose co-treated with Glucose co-treated with 2,4-Dichlorophenoxyacetic Acid] results in increased expression of CEACAM3 mRNA (PMID 37567420)
- [Dietary Fats co-treated with Dietary Sucrose] results in increased expression of CELA1 mRNA (PMID 28433925)
- [lard co-treated with Cholesterol, Dietary co-treated with Dietary Sucrose co-treated with Fructose co-treated with Glucose co-treated with Glyphosate] results in decreased expression of CELF3 mRNA (PMID 37567420)
- [lard co-treated with Cholesterol, Dietary co-treated with Dietary Sucrose co-treated with Fructose co-treated with Glucose] results in increased expression of CELF4 mRNA (PMID 37567420)
- [lard co-treated with Cholesterol, Dietary co-treated with Dietary Sucrose co-treated with Fructose co-treated with Glucose co-treated with 2,4-Dichlorophenoxyacetic Acid] results in decreased expression of CELSR3 mRNA (PMID 37567420)
- [lard co-treated with Cholesterol, Dietary co-treated with Dietary Sucrose co-treated with Fructose co-treated with Glucose] results in increased expression of CELSR3 mRNA (PMID 37567420)
- [lard co-treated with Cholesterol, Dietary co-treated with Dietary Sucrose co-treated with Fructose co-treated with Glucose] results in increased expression of CENPF mRNA (PMID 37567420)
- [Dietary Fats co-treated with Dietary Sucrose] results in decreased expression of CES1C protein (PMID 39910959)
- [lard co-treated with Cholesterol, Dietary co-treated with Dietary Sucrose co-treated with Fructose co-treated with Glucose co-treated with 2,4-Dichlorophenoxyacetic Acid] results in increased expression of CES1G mRNA (PMID 37567420)
- [lard co-treated with Cholesterol, Dietary co-treated with Dietary Sucrose co-treated with Fructose co-treated with Glucose] results in decreased expression of CES1G mRNA (PMID 37567420)
- [Dietary Fats co-treated with Dietary Sucrose] results in decreased expression of CES2A mRNA (PMID 28433925)
- [lard co-treated with Cholesterol, Dietary co-treated with Dietary Sucrose co-treated with Fructose co-treated with Glucose] results in decreased expression of CES2B mRNA (PMID 37567420)
- [Dietary Fats co-treated with Dietary Sucrose] results in decreased expression of CES2C mRNA (PMID 28433925)
- [lard co-treated with Cholesterol, Dietary co-treated with Dietary Sucrose co-treated with Fructose co-treated with Glucose co-treated with Herbicides] results in increased expression of CES2H mRNA (PMID 37567420)
- [lard co-treated with Cholesterol, Dietary co-treated with Dietary Sucrose co-treated with Fructose co-treated with Glucose co-treated with Herbicides] results in decreased expression of CFAP74 mRNA (PMID 37567420)
- [lard co-treated with Cholesterol, Dietary co-treated with Dietary Sucrose co-treated with Fructose co-treated with Glucose co-treated with Herbicides] results in increased expression of CFAP97D1 mRNA (PMID 37567420)
- [lard co-treated with Cholesterol, Dietary co-treated with Dietary Sucrose co-treated with Fructose co-treated with Glucose] results in decreased expression of CFD mRNA (PMID 37567420)
- [Dietary Fats co-treated with Dietary Sucrose] results in decreased expression of CFDP1 protein (PMID 39910959)
- [Dietary Fats co-treated with Dietary Sucrose] results in decreased expression of CFI protein (PMID 39910959)
- [lard co-treated with Cholesterol, Dietary co-treated with Dietary Sucrose co-treated with Fructose co-treated with Glucose] results in decreased expression of CHGB mRNA (PMID 37567420)
- [lard co-treated with Cholesterol, Dietary co-treated with Dietary Sucrose co-treated with Fructose co-treated with Glucose co-treated with Herbicides] results in decreased expression of CHRDL2 mRNA (PMID 37567420)
- [lard co-treated with Cholesterol, Dietary co-treated with Dietary Sucrose co-treated with Fructose co-treated with Glucose] results in increased expression of CHRDL2 mRNA (PMID 37567420)
- [lard co-treated with Cholesterol, Dietary co-treated with Dietary Sucrose co-treated with Fructose co-treated with Glucose] results in decreased expression of CHRNA2 mRNA (PMID 37567420)
- [Dietary Fats co-treated with Dietary Sucrose] results in increased expression of CIART mRNA (PMID 28433925)
- [Dietary Fats co-treated with Dietary Sucrose] promotes the reaction [[bisphenol A co-treated with Diethylhexyl Phthalate co-treated with Tetrachlorodibenzodioxin co-treated with 2,4,5,2',4',5'-hexachlorobiphenyl] results in increased expression of CIDEC mRNA] (PMID 30722647)
- [Dietary Sucrose co-treated with Dietary Fats] results in increased expression of CIDEC mRNA (PMID 30722647)
- [lard co-treated with Cholesterol, Dietary co-treated with Dietary Sucrose co-treated with Fructose co-treated with Glucose co-treated with 2,4-Dichlorophenoxyacetic Acid] results in decreased expression of CIMAP1C mRNA (PMID 37567420)
- [lard co-treated with Cholesterol, Dietary co-treated with Dietary Sucrose co-treated with Fructose co-treated with Glucose co-treated with Glyphosate] results in increased expression of CKAP2 mRNA (PMID 37567420)
- [Dietary Fats co-treated with Dietary Sucrose] results in increased expression of CKB protein (PMID 39910959)
- [lard co-treated with Cholesterol, Dietary co-treated with Dietary Sucrose co-treated with Fructose co-treated with Glucose] results in increased expression of CLCA3A2 mRNA (PMID 37567420)
- [lard co-treated with Cholesterol, Dietary co-treated with Dietary Sucrose co-treated with Fructose co-treated with Glucose co-treated with Glyphosate] results in decreased expression of CLEC2E mRNA (PMID 37567420)
- [lard co-treated with Cholesterol, Dietary co-treated with Dietary Sucrose co-treated with Fructose co-treated with Glucose] results in decreased expression of CLEC2H mRNA (PMID 37567420)
- [lard co-treated with Cholesterol, Dietary co-treated with Dietary Sucrose co-treated with Fructose co-treated with Glucose] results in increased expression of CLEC4E mRNA (PMID 37567420)
- [lard co-treated with Cholesterol, Dietary co-treated with Dietary Sucrose co-treated with Fructose co-treated with Glucose co-treated with Glyphosate] results in increased expression of CLEC4N mRNA (PMID 37567420)
- [lard co-treated with Cholesterol, Dietary co-treated with Dietary Sucrose co-treated with Fructose co-treated with Glucose] results in decreased expression of CLHC1 mRNA (PMID 37567420)
- [lard co-treated with Cholesterol, Dietary co-treated with Dietary Sucrose co-treated with Fructose co-treated with Glucose] results in increased expression of CLIC6 mRNA (PMID 37567420)
- [Dietary Fats co-treated with Dietary Sucrose] results in decreased expression of CLOCK mRNA (PMID 28433925)
- [lard co-treated with Cholesterol, Dietary co-treated with Dietary Sucrose co-treated with Fructose co-treated with Glucose co-treated with Glyphosate] results in increased expression of CLSPN mRNA (PMID 37567420)
- [lard co-treated with Cholesterol, Dietary co-treated with Dietary Sucrose co-treated with Fructose co-treated with Glucose] results in increased expression of CLSTN3 mRNA (PMID 37567420)
- [lard co-treated with Cholesterol, Dietary co-treated with Dietary Sucrose co-treated with Fructose co-treated with Glucose] results in increased expression of CMA1 mRNA (PMID 37567420)
- [Dietary Fats co-treated with Dietary Sucrose] results in increased expression of CMPK1 protein (PMID 39910959)
- [Dietary Fats co-treated with Dietary Sucrose co-treated with 9,10-Dimethyl-1,2-benzanthracene] results in decreased expression of CNDP2 protein (PMID 39910959)
- [Dietary Fats co-treated with Dietary Sucrose co-treated with 9,10-Dimethyl-1,2-benzanthracene] results in decreased expression of CNN1 protein (PMID 39910959)
- [Dietary Fats co-treated with Dietary Sucrose] results in decreased expression of CNPY2 protein (PMID 39910959)
- [lard co-treated with Cholesterol, Dietary co-treated with Dietary Sucrose co-treated with Fructose co-treated with Glucose] results in decreased expression of CNTN4 mRNA (PMID 37567420)
- [lard co-treated with Cholesterol, Dietary co-treated with Dietary Sucrose co-treated with Fructose co-treated with Glucose co-treated with 2,4-Dichlorophenoxyacetic Acid] results in increased expression of CNTNAP2 mRNA (PMID 37567420)
- [lard co-treated with Cholesterol, Dietary co-treated with Dietary Sucrose co-treated with Fructose co-treated with Glucose co-treated with Herbicides] results in increased expression of CNTNAP5A mRNA (PMID 37567420)
- [lard co-treated with Cholesterol, Dietary co-treated with Dietary Sucrose co-treated with Fructose co-treated with Glucose] results in decreased expression of COL19A1 mRNA (PMID 37567420)
- [Dietary Fats co-treated with Cholesterol, Dietary co-treated with Dietary Sucrose co-treated with Fructose co-treated with Ethanol] results in decreased expression of COL1A1 protein (PMID 37271273)
- [Dietary Fats co-treated with Cholesterol, Dietary co-treated with Dietary Sucrose co-treated with Fructose co-treated with Ethanol] results in increased expression of COL1A1 mRNA (PMID 37271273)
- [Dietary Fats co-treated with Cholesterol, Dietary co-treated with Dietary Sucrose co-treated with Fructose] results in increased expression of COL1A1 mRNA (PMID 37271273)
- [Dietary Fats co-treated with Dietary Sucrose] results in decreased expression of COL1A1 protein (PMID 39910959)
- [Dietary Fats co-treated with Dietary Sucrose] results in increased expression of COL1A1 mRNA (PMID 31273855)
- [Dietary Sucrose co-treated with Dietary Fats] results in increased expression of COL1A1 mRNA (PMID 39084266)
- [GPX4 gene mutant form results in increased susceptibility to [Dietary Fats co-treated with Dietary Sucrose]] which results in increased expression of COL1A1 mRNA (PMID 26042203)
- N-(oxo-5,6-dihydrophenanthridin-2-yl)-N,N-dimethylacetamide hydrochloride inhibits the reaction [[Dietary Fats co-treated with Dietary Sucrose] results in increased expression of COL1A1 mRNA] (PMID 31273855)
- puerarin inhibits the reaction [[Dietary Fats co-treated with Dietary Sucrose] results in increased expression of COL1A1 mRNA] (PMID 31273855)
- [Dietary Fats co-treated with Dietary Sucrose] results in decreased expression of COL1A2 protein (PMID 39910959)
- [Dietary Sucrose co-treated with Dietary Fats] results in increased expression of COL1A2 mRNA (PMID 39084266)
- [lard co-treated with Cholesterol, Dietary co-treated with Dietary Sucrose co-treated with Fructose co-treated with Glucose] results in increased expression of COL27A1 mRNA (PMID 37567420)
- [Dietary Fats co-treated with Dietary Sucrose] results in decreased expression of COL2A1 protein (PMID 39910959)
- [Dietary Fats co-treated with Dietary Sucrose] results in decreased expression of COL5A1 protein (PMID 39910959)
- [lard co-treated with Cholesterol, Dietary co-treated with Dietary Sucrose co-treated with Fructose co-treated with Glucose] results in decreased expression of COL5A2 mRNA (PMID 37567420)
- [Dietary Sucrose co-treated with Dietary Fats] results in increased expression of COL6A3 mRNA (PMID 39084266)
- [lard co-treated with Cholesterol, Dietary co-treated with Dietary Sucrose co-treated with Fructose co-treated with Glucose] results in decreased expression of COL6A4 mRNA (PMID 37567420)
- [lard co-treated with Cholesterol, Dietary co-treated with Dietary Sucrose co-treated with Fructose co-treated with Glucose co-treated with 2,4-Dichlorophenoxyacetic Acid] results in increased expression of COL6A5 mRNA (PMID 37567420)
- [lard co-treated with Cholesterol, Dietary co-treated with Dietary Sucrose co-treated with Fructose co-treated with Glucose] results in decreased expression of COL6A5 mRNA (PMID 37567420)
- [lard co-treated with Cholesterol, Dietary co-treated with Dietary Sucrose co-treated with Fructose co-treated with Glucose co-treated with 2,4-Dichlorophenoxyacetic Acid] results in increased expression of COL6A6 mRNA (PMID 37567420)
- [lard co-treated with Cholesterol, Dietary co-treated with Dietary Sucrose co-treated with Fructose co-treated with Glucose] results in decreased expression of COL6A6 mRNA (PMID 37567420)
- [lard co-treated with Cholesterol, Dietary co-treated with Dietary Sucrose co-treated with Fructose co-treated with Glucose co-treated with Glyphosate] results in increased expression of COL8A2 mRNA (PMID 37567420)
- [Dietary Fats co-treated with Dietary Sucrose] results in increased expression of CORO1C protein (PMID 39910959)
- [lard co-treated with Cholesterol, Dietary co-treated with Dietary Sucrose co-treated with Fructose co-treated with Glucose co-treated with Glyphosate] results in decreased expression of COX6A2 mRNA (PMID 37567420)
- [lard co-treated with Cholesterol, Dietary co-treated with Dietary Sucrose co-treated with Fructose co-treated with Glucose co-treated with Herbicides] results in decreased expression of COX6C2 mRNA (PMID 37567420)
- [lard co-treated with Cholesterol, Dietary co-treated with Dietary Sucrose co-treated with Fructose co-treated with Glucose] results in decreased expression of CPE mRNA (PMID 37567420)
- [lard co-treated with Cholesterol, Dietary co-treated with Dietary Sucrose co-treated with Fructose co-treated with Glucose co-treated with 2,4-Dichlorophenoxyacetic Acid] results in increased expression of CREB3L3 mRNA (PMID 37567420)
- [Dietary Fats co-treated with Dietary Sucrose] results in increased expression of CRK protein (PMID 39910959)
- [lard co-treated with Cholesterol, Dietary co-treated with Dietary Sucrose co-treated with Fructose co-treated with Glucose] results in increased expression of CRTAC1 mRNA (PMID 37567420)
- [lard co-treated with Cholesterol, Dietary co-treated with Dietary Sucrose co-treated with Fructose co-treated with Glucose co-treated with Herbicides] results in decreased expression of CRYAA mRNA (PMID 37567420)
- [lard co-treated with Cholesterol, Dietary co-treated with Dietary Sucrose co-treated with Fructose co-treated with Glucose] results in decreased expression of CRYAA mRNA (PMID 37567420)
- [lard co-treated with Cholesterol, Dietary co-treated with Dietary Sucrose co-treated with Fructose co-treated with Glucose] results in increased expression of CRYBG2 mRNA (PMID 37567420)
- [Dietary Fats co-treated with Dietary Sucrose co-treated with 9,10-Dimethyl-1,2-benzanthracene] results in increased expression of CS protein (PMID 39910959)
- [Dietary Fats co-treated with Dietary Sucrose] results in increased expression of CS protein (PMID 39910959)
- [Dietary Fats co-treated with Dietary Sucrose] results in decreased expression of CSNK1E mRNA (PMID 28433925)
- [Dietary Fats co-treated with Dietary Sucrose] results in decreased expression of CSRP1 protein (PMID 39910959)
- [lard co-treated with Cholesterol, Dietary co-treated with Dietary Sucrose co-treated with Fructose co-treated with Glucose co-treated with 2,4-Dichlorophenoxyacetic Acid] results in decreased expression of CST6 mRNA (PMID 37567420)
- [Dietary Fats co-treated with Dietary Sucrose] results in decreased expression of CTSL protein (PMID 39910959)
- [lard co-treated with Cholesterol, Dietary co-treated with Dietary Sucrose co-treated with Fructose co-treated with Glucose] results in decreased expression of CTSW mRNA (PMID 37567420)
- [Dietary Fats co-treated with Dietary Sucrose co-treated with 9,10-Dimethyl-1,2-benzanthracene] results in increased expression of CTSZ protein (PMID 39910959)
- [lard co-treated with Cholesterol, Dietary co-treated with Dietary Sucrose co-treated with Fructose co-treated with Glucose] results in increased expression of CXCL1 mRNA (PMID 37567420)
- [Dietary Sucrose co-treated with Dietary Fats] results in increased expression of CXCL10 mRNA (PMID 39084266)
- [Dietary Sucrose co-treated with Dietary Fats] results in increased expression of CXCL10 protein (PMID 39084266)
- [lard co-treated with Cholesterol, Dietary co-treated with Dietary Sucrose co-treated with Fructose co-treated with Glucose co-treated with Glyphosate] results in increased expression of CXCL10 mRNA (PMID 37567420)
- [Dietary Sucrose co-treated with Dietary Fats] results in increased expression of CXCL2 mRNA (PMID 39084266)
